octadecanoate + ATP + H(+) = octadecanoyl-AMP + diphosphate
Rhea reaction RHEA:59208

Left side:
- octadecanoate: CHEBI:25629; formula C18H35O2, charge -1; SMILES CCCCCCCCCCCCCCCCCC(=O)[O-]
- ATP [ATP(4−)]: CHEBI:30616; formula C10H12N5O13P3, charge -4; SMILES Nc1ncnc2c1ncn2[C@@H]1O[C@H](COP(=O)([O-])OP(=O)([O-])OP(=O)([O-])[O-])[C@@H](O)[C@H]1O
- H(+) [hydron]: CHEBI:15378; formula H, charge 1; SMILES [H+]
Right side:
- octadecanoyl-AMP [octadecanoyl-AMP(1−)]: CHEBI:142984; formula C28H47N5O8P, charge -1; SMILES CCCCCCCCCCCCCCCCCC(=O)OP(=O)([O-])OC[C@H]1O[C@@H](n2cnc3c(N)ncnc32)[C@H](O)[C@@H]1O
- diphosphate [diphosphate(3−)]: CHEBI:33019; formula HO7P2, charge -3; SMILES O=P([O-])([O-])OP(=O)([O-])O
Reaction SMILES (left to right): CCCCCCCCCCCCCCCCCC(=O)[O-].NC1=NC=NC2=C1N=CN2[C@@H]1O[C@H](COP(=O)([O-])OP(=O)([O-])OP(=O)([O-])[O-])[C@@H](O)[C@H]1O.[H+]>>CCCCCCCCCCCCCCCCCC(=O)OP(=O)([O-])OC[C@H]1O[C@@H](N2/C=N\C3=C2N=CN=C3N)[C@H](O)[C@@H]1O.O=P([O-])([O-])OP(=O)([O-])O
Status: approved, chemically balanced.
Cross-references: MetaCyc RXN-18542; KEGG R12393
Comment: RHEA:59208 part of RHEA:59168

Literature: PMID:17389997, PMID:17768256
